Phase regulation of Ca2+-cAMP oscillation and corresponding mathematical modeling
Spatiotemporal orchestration of calcium-cAMP oscillations on AKAP/AC nanodomains is governed by an incoherent feedforward loop. Lingxia Qiao, et al. PLoS Comput Biol. 2024 Oct;20(10). PMC11556706, F1

(A) Schematic showing out-of-phase Ca2+-cAMP oscillation outside the nanodomain and in-phase behavior when localized to AKAP/AC nanodomains. This schematic is designed based on experiments in [32] (created with BioRender.com). (B) In this work, we aim to explore the biochemical mechanism of the phase difference (or time delay) between Ca2+ and cAMP oscillation and study the possible contributing factors. (C) Mathematical modeling of the AKAP-Ca2+-cAMP circuit. On the left-hand side, the diagram of the signaling pathway is shown; the solid arrow indicates production, degradation, or binding events, and the dashed arrow indicates the regulation effect that usually does not consume the reactants. The voltage module (highlighted in gray) includes a capacitor with the membrane capacitance Cm and four ion channels: Ca2+ channel, K+ channel, Ca2+ gated K+ channel, and leak channel. Currents for ion channels are represented by ICa, IK, IKCa, and IL, where the subscript indicates the specific ion channel. On the right-hand side, the simulation domain is a hexagonal prism, which is only a small compartment of one cell (created with BioRender.com). In this compartment, the top surface (yellow area) denotes the cell membrane; the AKAP/AC nanodomain (the large patch in red) is located on the cell membrane; the volume under the top surface is cytosol. Molecules (dots in gray and orange) can diffuse in the cytosol or on the membrane depending on the location of the molecule. (D) A single AKAP/AC nanodomain was modeled using a Gaussian distribution. (E) Interactions between AC and AKAP that can generate a Turing pattern

Text mining of the figure suggests these Homo sapiens genes: IK, SAMD9L, AKAP10
